Piperazine phosphate
KEGG compound C12839

## Properties
Formula: H3PO4. C4H10N2. H2O
Exact mass: 202.0719
Mol weight: 202.1461

## Classification
Animal drugs in Japan > 97  Agents against pathogenic micro-organisms and parasites (except biological products and disinfectants) > 975  Anthelmintics for digestive organs > 9751  Piperazine and preparations

## Comment
Same as: D01393

## Cross-references
CAS: 18534-18-4
PubChem: 583228
ChEBI: 32006
